Inorganic Ion Transport and Metabolism in Shigella flexneri 2002017
Subsystem of iSFxv_1172, a genome-scale metabolic model of Shigella flexneri 2002017. It holds 115 reactions and 71 genes.

reaction | equation | compartment | EC | gene rule | PMID
Silver transport out via proton antiport | Silver [cytosol] + H+ [extracellular space] -> Silver [extracellular space] + H+ [cytosol] | several | - | cusC [SFxv_0521] and cusF [SFxv_0522] and cusB-2 [SFxv_0533] and cusA [SFxv_0534] | -
Calcium (Ca+2) transport out via proton antiport (periplasm) | Calcium [cytosol] + H+ [periplasm] -> Calcium [periplasm] + H+ [cytosol] | several | - | chaA [SFxv_1391] | -
Calcium / sodium antiporter (1:1) | Calcium [cytosol] + Sodium [periplasm] <-> Calcium [periplasm] + Sodium [cytosol] | several | - | yrbG [SFxv_3549] | -
Chloride transport out via proton antiport (2:1) (periplasm) | 2 Chloride [periplasm] + H+ [cytosol] -> 2 Chloride [cytosol] + H+ [periplasm] | several | - | clcA [SFxv_0155] or clcB [SFxv_1809] | -
Copper (Cu +1) ABC transporter (periplasm) | ATP [cytosol] + Cu+ [cytosol] + H2O [cytosol] -> ADP [cytosol] + Cu+ [periplasm] + H+ [cytosol] + Phosphate [cytosol] | several | 3.6.3.54 | copA [SFxv_0474] | -
Cuprous Oxidase (Cu+1) | 4 Cu+ + 4 H+ + O2 -> 4 Copper + 2 H2O | periplasm | 1.16.3 | cueO [SFxv_0125] | -
Copper transport in via permease (no H+) | Copper [periplasm] -> Copper [cytosol] | several | - | zupT [SFxv_3380] | -
Copper (Cu+2) ABC transporter (periplasm) | ATP [cytosol] + Copper [cytosol] + H2O [cytosol] -> ADP [cytosol] + Copper [periplasm] + H+ [cytosol] + Phosphate [cytosol] | several | 3.6.3.4 | zntA [SFxv_3803] | -
Coprogen(Fe(III)) reductase | 2 Coprogen + FADH2 -> 2 Coprogen unloaded (no Fe(III)) + FAD + 2 Fe2+ + 2 H+ | cytosol | - | - | -
Coprogen unloaded secretion | Coprogen unloaded (no Fe(III)) [cytosol] + H+ [periplasm] -> Coprogen unloaded (no Fe(III)) [periplasm] + H+ [cytosol] | several | - | - | -
Coprogen unloaded secretion (extracellular) | Coprogen unloaded (no Fe(III)) [periplasm] + H+ [periplasm] -> Coprogen unloaded (no Fe(III)) [extracellular space] + H+ [cytosol] | several | - | - | -
Coprogen Fe-loading reaction (spontaneaous) | Coprogen unloaded (no Fe(III)) + Iron (Fe3+) -> Coprogen | extracellular space | - | none (spontaneous) | -
Iron (Fe+2) transport out via proton antiport (periplasm) | Fe2+ [cytosol] + H+ [periplasm] -> Fe2+ [periplasm] + H+ [cytosol] | several | - | fieF [SFxv_4354] | -
Iron (II) transport via ABC system (periplasm) | ATP [cytosol] + Fe2+ [periplasm] + H2O [cytosol] -> ADP [cytosol] + Fe2+ [cytosol] + H+ [cytosol] + Phosphate [cytosol] | several | - | feoB [SFxv_3742] | -
Iron (II) transport in via proton symport (periplasm) | Fe2+ [periplasm] + H+ [periplasm] -> Fe2+ [cytosol] + H+ [cytosol] | several | - | mntH [SFxv_2704] | -
Iron (+2) transport in via permease (no H+) | Fe2+ [periplasm] -> Fe2+ [cytosol] | several | - | zupT [SFxv_3380] | -
Ferroxidase | 4 Fe2+ + 4 H+ + O2 -> 4 Iron (Fe3+) + 2 H2O | periplasm | 1.16.3.1 | cueO [SFxv_0125] | -
Iron (III) transport via ABC system (periplasm to cytoplasm) | ATP [cytosol] + Iron (Fe3+) [periplasm] + H2O [cytosol] -> ADP [cytosol] + Iron (Fe3+) [cytosol] + H+ [cytosol] + Phosphate [cytosol] | several | 3.6.3.30 | - | -
Coprogen(Fe(III)) reductase | 2 Coprogen + Reduced FMN -> 2 Coprogen unloaded (no Fe(III)) + 2 Fe2+ + FMN + 2 H+ | cytosol | - | - | -
Cyanide sulfurtransferase (periplasmic) | Hydrogen cyanide + Thiosulfate -> H+ + Sulfite + Thiocyanate | periplasm | 2.8.1.1 | pspE [SFxv_1486] | -
Coprogen(Fe(III)) reductase | 2 Coprogen + Reduced riboflavin -> 2 Coprogen unloaded (no Fe(III)) + 2 Fe2+ + 2 H+ + Riboflavin | cytosol | - | - | -
FMNH2-dependent monooxygenase | Reduced FMN + Isethionic acid + O2 -> FMN + Glycolaldehyde + H2O + H+ + Sulfite | cytosol | 1.14.14.5 | ssuD [SFxv_1012] | -
FMNH2-dependent monooxygenase (methanesulfonate) | Reduced FMN + Methanesulfonate + O2 -> Formaldehyde + FMN + H2O + H+ + Sulfite | cytosol | 1.14.14.34, 1.14.14.5 | ssuD [SFxv_1012] | -
FMNH2-dependent monooxygenase (ethanesulfonate) | Ethanesulfonate + Reduced FMN + O2 -> Acetaldehyde + FMN + H2O + H+ + Sulfite | cytosol | - | ssuD [SFxv_1012] | -
FMNH2-dependent monooxygenase (butanesulfonate) | Butanesulfonate + Reduced FMN + O2 -> Butanal + FMN + H2O + H+ + Sulfite | cytosol | 1.14.14.5 | ssuD [SFxv_1012] | -
FMNH2-dependent monooxygenase (sulfoacetate) | Reduced FMN + O2 + Sulfoacetate -> FMN + Glyoxylate + H2O + H+ + Sulfite | cytosol | - | ssuD [SFxv_1012] | -
Ferric 2,3-dihydroxybenzoylserine transport via ABC system (periplasm) | ATP [cytosol] + Ferric 2,3-dihydroxybenzoylserine [periplasm] + H2O [cytosol] -> ADP [cytosol] + Ferric 2,3-dihydroxybenzoylserine [cytosol] + H+ [cytosol] + Phosphate [cytosol] | several | - | fepB [SFxv_0559] and fepC [SFxv_0555] and fepD [SFxv_0557] and fepG [SFxv_0556] | -
Release of Fe(III) from ferric 2,3-dihydroxybenzoylserine | Ferric 2,3-dihydroxybenzoylserine -> 2,3-dihydroxybenzoylserine + Iron (Fe3+) | cytosol | - | - | -
Ferrichrome transport via ABC system (periplasm) | ATP [cytosol] + Ferrichrome [periplasm] + H2O [cytosol] -> ADP [cytosol] + Ferrichrome [cytosol] + H+ [cytosol] + Phosphate [cytosol] | several | 3.6.3.34 | fhuB [SFxv_0153] and fhuC [SFxv_0151] and fhuD [SFxv_0152] | -
Ferrichrome reductase | FADH2 + 2 Ferrichrome -> FAD + 2 Fe2+ + 2 Ferrichrome minus Fe(III) + 2 H+ | cytosol | - | - | -
Ferrichrome (minus Fe) secretion (to periplasm) | Ferrichrome minus Fe(III) [cytosol] + H+ [periplasm] -> Ferrichrome minus Fe(III) [periplasm] + H+ [cytosol] | several | - | - | -
Ferrichrome (minus Fe) secretion (to extracellular) | Ferrichrome minus Fe(III) [periplasm] + H+ [periplasm] -> Ferrichrome minus Fe(III) [extracellular space] + H+ [cytosol] | several | - | - | -
Ferrichrome Fe(III)-loading reaction (spontaneous) | Iron (Fe3+) + Ferrichrome minus Fe(III) -> Ferrichrome | extracellular space | - | none (spontaneous) | -
Ferrichrome reductase | 2 Ferrichrome + Reduced FMN -> 2 Fe2+ + 2 Ferrichrome minus Fe(III) + FMN + 2 H+ | cytosol | - | - | -
Ferrichrome reductase | 2 Ferrichrome + Reduced riboflavin -> 2 Fe2+ + 2 Ferrichrome minus Fe(III) + 2 H+ + Riboflavin | cytosol | - | - | -
Ferric-dicitrate transport via ABC system (periplasm) | ATP [cytosol] + Fe(III)hydroxamate [periplasm] + H2O [cytosol] -> ADP [cytosol] + Fe(III)hydroxamate [cytosol] + H+ [cytosol] + Phosphate [cytosol] | several | - | fhuB [SFxv_0153] and fhuC [SFxv_0151] and fhuD [SFxv_0152] | -
Fe(III)hydroxamate reductase | FADH2 + 2 Fe(III)hydroxamate -> FAD + 2 Fe2+ + 2 Fe(III)hydoxamate, unloaded + 2 H+ | cytosol | - | - | -
Fe(III)hydroxamate unloaded secretion | Fe(III)hydoxamate, unloaded [cytosol] + H+ [periplasm] -> Fe(III)hydoxamate, unloaded [periplasm] + H+ [cytosol] | several | - | - | -
Fe(III)hydroxamate unloaded secretion (extracellular) | Fe(III)hydoxamate, unloaded [periplasm] + H+ [periplasm] -> Fe(III)hydoxamate, unloaded [extracellular space] + H+ [cytosol] | several | - | - | -
Fe(III) hydroxamate Fe-loading reaction (spontaneaous) | Iron (Fe3+) + Fe(III)hydoxamate, unloaded -> Fe(III)hydroxamate | extracellular space | - | none (spontaneous) | -
Fe(III)hydroxamate reductase | 2 Fe(III)hydroxamate + Reduced FMN -> 2 Fe2+ + 2 Fe(III)hydoxamate, unloaded + FMN + 2 H+ | cytosol | - | - | -
Fe(III)hydroxamate reductase | 2 Fe(III)hydroxamate + Reduced riboflavin -> 2 Fe2+ + 2 Fe(III)hydoxamate, unloaded + 2 H+ + Riboflavin | cytosol | - | - | -
Fe-enterobactin transport via ABC system (periplasm) | ATP [cytosol] + Fe-enterobactin [periplasm] + H2O [cytosol] -> ADP [cytosol] + Fe-enterobactin [cytosol] + H+ [cytosol] + Phosphate [cytosol] | several | 3.6.3.34 | fepB [SFxv_0559] and fepC [SFxv_0555] and fepD [SFxv_0557] and fepG [SFxv_0556] | -
Enterochelin Esterase (Fe containing) | Fe-enterobactin + 3 H2O -> 3 2,3-dihydroxybenzoylserine + Iron (Fe3+) + 3 H+ | cytosol | - | fes [SFxv_0550] | -
Fe-enterobactin reduction (Fe(III)-unloading) | FADH2 + 2 Fe-enterobactin -> 2 Enterochelin + FAD + 2 Fe2+ + 2 H+ | cytosol | - | - | -
Enterochelin Esterase | Enterochelin + 3 H2O -> 3 2,3-dihydroxybenzoylserine + 3 H+ | cytosol | 3.1.1 | fes [SFxv_0550] | -
Enterobactin hydrolase | Enterochelin + H2O -> 2-3-dihydroxybenzoylserine trimer | cytosol | - | fes [SFxv_0550] | -
Fe-enterobactin reduction (Fe(III)-unloading) | 2 Fe-enterobactin + Reduced FMN -> 2 Enterochelin + 2 Fe2+ + FMN + 2 H+ | cytosol | - | - | -
Fe-enterobactin reduction (Fe(III)-unloading) | 2 Fe-enterobactin + Reduced riboflavin -> 2 Enterochelin + 2 Fe2+ + 2 H+ + Riboflavin | cytosol | - | - | -
Enterochelin transport (secretion periplasm) | Enterochelin [periplasm] + H+ [periplasm] -> Enterochelin [extracellular space] + H+ [cytosol] | several | - | tolC [SFxv_3376] | -
Enterobactin Fe(III) binding (spontaneous) | Enterochelin + Iron (Fe3+) -> Fe-enterobactin | extracellular space | - | none (spontaneous) | -
Ferroxamine transport via ABC system (periplasm) | ATP [cytosol] + Generic ferrioxamine-Fe-III [periplasm] + H2O [cytosol] -> ADP [cytosol] + Generic ferrioxamine-Fe-III [cytosol] + H+ [cytosol] + Phosphate [cytosol] | several | - | fhuB [SFxv_0153] and fhuC [SFxv_0151] and fhuD [SFxv_0152] | -
Ferroxamine reductase | FADH2 + 2 Generic ferrioxamine-Fe-III -> FAD + 2 Fe2+ + 2 Ferroxamine minus Fe(3) + 2 H+ | cytosol | - | fhuF [SFxv_4793] | -
Ferroxamine (minus Fe3) secretion (to periplasm) | Ferroxamine minus Fe(3) [cytosol] + H+ [periplasm] -> Ferroxamine minus Fe(3) [periplasm] + H+ [cytosol] | several | - | - | -
Ferroxamine (minus Fe3) secretion (to extracellular) | Ferroxamine minus Fe(3) [periplasm] + H+ [periplasm] -> Ferroxamine minus Fe(3) [extracellular space] + H+ [cytosol] | several | - | - | -
Ferroxamine Fe3-loading reaction (spontaneous) | Iron (Fe3+) + Ferroxamine minus Fe(3) -> Generic ferrioxamine-Fe-III | extracellular space | - | none (spontaneous) | -
Ferroxamine reductase | 2 Generic ferrioxamine-Fe-III + Reduced FMN -> 2 Fe2+ + 2 Ferroxamine minus Fe(3) + FMN + 2 H+ | cytosol | - | fhuF [SFxv_4793] | -
Ferroxamine reductase | 2 Generic ferrioxamine-Fe-III + Reduced riboflavin -> 2 Fe2+ + 2 Ferroxamine minus Fe(3) + 2 H+ + Riboflavin | cytosol | - | fhuF [SFxv_4793] | -
Aerobactin reductase | 2 Aerobactin + FADH2 -> 2 Aerobactin minus Fe3 + FAD + 2 Fe2+ + 2 H+ | cytosol | - | - | -
Aerobactin secretion (to periplasm) | Aerobactin minus Fe3 [cytosol] + H+ [periplasm] -> Aerobactin minus Fe3 [periplasm] + H+ [cytosol] | several | - | - | -
Aerobactin reductase | 2 Aerobactin + Reduced FMN -> 2 Aerobactin minus Fe3 + 2 Fe2+ + FMN + 2 H+ | cytosol | - | - | -
Aerobactin reductase | 2 Aerobactin + Reduced riboflavin -> 2 Aerobactin minus Fe3 + 2 Fe2+ + 2 H+ + Riboflavin | cytosol | - | - | -
Aerobactin Fe-loading reaction (spontaneous) | Aerobactin minus Fe3 + Iron (Fe3+) -> Aerobactin | extracellular space | - | none (spontaneous) | -
Mercury (Hg+2) ABC transporter (periplasm) | ATP [cytosol] + H2O [cytosol] + Mercury charged 2 [cytosol] -> ADP [cytosol] + H+ [cytosol] + Mercury charged 2 [periplasm] + Phosphate [cytosol] | several | - | zntA [SFxv_3803] | -
Mercury (Hg+2) transport out via proton antiport (periplasm) | H+ [periplasm] + Mercury charged 2 [cytosol] -> H+ [cytosol] + Mercury charged 2 [periplasm] | several | - | fieF [SFxv_4354] | -
Magnesium (+2) transport in via diffusion | Magnesium [periplasm] -> Magnesium [cytosol] | several | - | corA [SFxv_4244] | -
Magnesium (Mg+2) transport in/out via proton antiport (periplasm) | 2 H+ [cytosol] + Magnesium [periplasm] <-> 2 H+ [periplasm] + Magnesium [cytosol] | several | - | - | -
Magnesium (Mg+2) ABC transporter (ubtake, periplasm) | ATP [cytosol] + H2O [cytosol] + Magnesium [periplasm] -> ADP [cytosol] + H+ [cytosol] + Magnesium [cytosol] + Phosphate [cytosol] | several | 3.6.3.2 | mgtA [SFxv_4631] | -
Nitrious oxide transport (diffusion) | Nitrous oxide [periplasm] <-> Nitrous oxide [cytosol] | several | - | none (spontaneous) | -
Molybdate transport via ABC system (periplasm) | ATP [cytosol] + H2O [cytosol] + Molybdate [periplasm] -> ADP [cytosol] + H+ [cytosol] + Molybdate [cytosol] + Phosphate [cytosol] | several | 3.6.3.29 | (modA [SFxv_0597] and modB [SFxv_0596] and modC [SFxv_0595]) or (cysA [SFxv_2727] and cysU [SFxv_2729] and cysW [SFxv_2728] and sbp [SFxv_4356]) or (cysA [SFxv_2727] and cysP [SFxv_2730] and cysU [SFxv_2729] and cysW [SFxv_2728]) | -
Sodium proton antiporter (H:NA is 1.5) (periplasm) | 3 H+ [periplasm] + 2 Sodium [cytosol] -> 3 H+ [cytosol] + 2 Sodium [periplasm] | several | - | nhaB [SFxv_1349] | -
Sodium proton antiporter (H:NA is 2) (periplasm) | 2 H+ [periplasm] + Sodium [cytosol] -> 2 H+ [cytosol] + Sodium [periplasm] | several | - | nhaA [SFxv_0017] | -
Sodium transport out via proton antiport (cytoplasm to periplasm) | H+ [periplasm] + Sodium [cytosol] -> H+ [cytosol] + Sodium [periplasm] | several | - | cmr [SFxv_0864] or chaA [SFxv_1391] | -
Ammonia reversible transport (periplasm) | Ammonium [periplasm] <-> Ammonium [cytosol] | several | - | amtB [SFxv_0440] (can also be spontaneous) | -
NO transport (diffusion) | Nitric oxide [periplasm] <-> Nitric oxide [cytosol] | several | - | none (spontaneous) | -
O2 transport via diffusion (periplasm) | O2 [periplasm] <-> O2 [cytosol] | several | - | none (spontaneous) | -
Hydrogen sulfide oxidation | Hydrogen sulfide + 2 O2 -> 2 H+ + Sulfate | cytosol | - | - | -
Phosphate reversible transport via symport (periplasm) | H+ [periplasm] + Phosphate [periplasm] <-> H+ [cytosol] + Phosphate [cytosol] | several | - | pitB [SFxv_3330] | -
Phosphate transport via ABC system (uptake, periplasm) | ATP [cytosol] + H2O [cytosol] + Phosphate [periplasm] -> ADP [cytosol] + H+ [cytosol] + 2 Phosphate [cytosol] | several | 3.6.3.27 | pstA [SFxv_4064] and pstB [SFxv_4065] and pstC [SFxv_4063] and pstS [SFxv_4062] | -
Sulfate transport in via proton symport (periplasm to cytoplasm) | H+ [periplasm] + Sulfate [periplasm] -> H+ [cytosol] + Sulfate [cytosol] | several | - | ychM [SFxv_1381] | -
Selenate transport via proton symport (periplasm) | 2 H+ [periplasm] + Selenate [periplasm] -> 2 H+ [cytosol] + Selenate [cytosol] | several | - | cysA [SFxv_2727] and cysP [SFxv_2730] and cysU [SFxv_2729] and cysW [SFxv_2728] | -
Sulfate transport via ABC system (periplasm) | ATP [cytosol] + H2O [cytosol] + Sulfate [periplasm] -> ADP [cytosol] + H+ [cytosol] + Phosphate [cytosol] + Sulfate [cytosol] | several | 3.6.3.25 | (cysA [SFxv_2727] and cysP [SFxv_2730] and cysU [SFxv_2729] and cysW [SFxv_2728]) or (modA [SFxv_0597] and modB [SFxv_0596] and modC [SFxv_0595]) or (cysA [SFxv_2727] and cysU [SFxv_2729] and cysW [SFxv_2728] and sbp [SFxv_4356]) | -
Selenite transport via proton symport (periplasm) | H+ [periplasm] + Selenite [periplasm] -> H+ [cytosol] + Selenite [cytosol] | several | - | cysA [SFxv_2727] and cysP [SFxv_2730] and cysU [SFxv_2729] and cysW [SFxv_2728] | -
Selenate glutathione reductase | 4 Reduced glutathione + 2 H+ + Selenite -> Selenodiglutathione + Oxidized glutathione + 3 H2O | cytosol | - | - | -
Selenate glutathione reductase II | Selenodiglutathione + H+ + NADPH -> Glutathiolselenolate + Reduced glutathione + NADP+ | cytosol | - | - | -
Selenate glutathione reductase III | Glutathiolselenolate + NADPH -> Reduced glutathione + NADP+ + Selenide | cytosol | - | - | -
Arsenate reductase | Arsenate + 2 Reduced glutathione -> Arsenite + Oxidized glutathione + H2O | cytosol | 1.20.4.1 | SFxv_3852 and grxB [SFxv_1218] | -
SO2 transport via diffusion (periplasm) | Sulfur dioxide [periplasm] <-> Sulfur dioxide [cytosol] | several | - | none (spontaneous) | -
Tungstate transport via ABC system (periplasm) | ATP [cytosol] + H2O [cytosol] + Tungstate [periplasm] -> ADP [cytosol] + H+ [cytosol] + Phosphate [cytosol] + Tungstate [cytosol] | several | 3.6.3.55 | modA [SFxv_0597] and modB [SFxv_0596] and modC [SFxv_0595] | -
Thiosulfate transport via ABC system (periplasm) | ATP [cytosol] + H2O [cytosol] + Thiosulfate [periplasm] -> ADP [cytosol] + H+ [cytosol] + Phosphate [cytosol] + Thiosulfate [cytosol] | several | 3.6.3.25 | (cysA [SFxv_2727] and cysP [SFxv_2730] and cysU [SFxv_2729] and cysW [SFxv_2728]) or (cysA [SFxv_2727] and cysU [SFxv_2729] and cysW [SFxv_2728] and sbp [SFxv_4356]) | -
Salmochelin S4 Fe III transport via ABC system periplasm | ATP [cytosol] + H2O [cytosol] + Salmochelin-S4-Fe-III [periplasm] -> ADP [cytosol] + H+ [cytosol] + Phosphate [cytosol] + Salmochelin-S4-Fe-III [cytosol] | several | - | fepB [SFxv_0559] and fepC [SFxv_0555] and fepD [SFxv_0557] and fepG [SFxv_0556] | -
Salmochelin S4 Fe III binding spontaneous | Iron (Fe3+) + Salmochelin-S4 -> Salmochelin-S4-Fe-III | extracellular space | - | none (spontaneous) | -
Salmochelin s2 Fe III sequestration | Iron (Fe3+) + Salmochelin-S2 -> Salmochelin-S2-Fe-III | extracellular space | - | none (spontaneous) | -
Salmochelin s2 Fe III transport via ABC system periplasm | ATP [cytosol] + H2O [cytosol] + Salmochelin-S2-Fe-III [periplasm] -> ADP [cytosol] + H+ [cytosol] + Phosphate [cytosol] + Salmochelin-S2-Fe-III [cytosol] | several | - | fepB [SFxv_0559] and fepC [SFxv_0555] and fepD [SFxv_0557] and fepG [SFxv_0556] | -
Cadmium (Cd+2) ABC transporter (periplasm) | ATP [cytosol] + Cadmium [cytosol] + H2O [cytosol] -> ADP [cytosol] + Cadmium [periplasm] + H+ [cytosol] + Phosphate [cytosol] | several | 3.6.3.46, 3.6.3.3 | zntA [SFxv_3803] | -
Cadmium (+2) transport in via permease (no H+) | Cadmium [periplasm] -> Cadmium [cytosol] | several | - | zupT [SFxv_3380] | -
Cadmium (Cd+2) transport out via proton antiport (periplasm) | Cadmium [cytosol] + H+ [periplasm] -> Cadmium [periplasm] + H+ [cytosol] | several | - | fieF [SFxv_4354] or zitB [SFxv_0608] | -
Cobalt (Co+2) ABC transporter (periplasm) | ATP [cytosol] + Co2+ [cytosol] + H2O [cytosol] -> ADP [cytosol] + Co2+ [periplasm] + H+ [cytosol] + Phosphate [cytosol] | several | - | zntA [SFxv_3803] | -
Cobalt transport in via permease (no H+) | Co2+ [periplasm] -> Co2+ [cytosol] | several | - | zupT [SFxv_3380] or corA [SFxv_4244] | -
Cobalt (Co+2) transport out via proton antiport (periplasm) | Co2+ [cytosol] + H+ [periplasm] -> Co2+ [periplasm] + H+ [cytosol] | several | - | zitB [SFxv_0608] or fieF [SFxv_4354] | -
Potassium transport in via proton symport (periplasm) | H+ [periplasm] + Potassium [periplasm] -> H+ [cytosol] + Potassium [cytosol] | several | - | (sapD [SFxv_1469] and trkA [SFxv_3637] and trkH [SFxv_4278]) or kch [SFxv_1425] or kup [SFxv_4171] | -
Potassium transport out via proton antiport (periplasm) | H+ [periplasm] + Potassium [cytosol] -> H+ [cytosol] + Potassium [periplasm] | several | - | chaA [SFxv_1391] or cmr [SFxv_0864] or kefB [SFxv_3680] or kefC [SFxv_0045] | -
Manganese (Mn+2) transport out via proton antiport (periplasm) | H+ [periplasm] + Manganese [cytosol] -> H+ [cytosol] + Manganese [periplasm] | several | - | fieF [SFxv_4354] or zitB [SFxv_0608] | -
Manganese transport in via permease (no H+) | Manganese [periplasm] -> Manganese [cytosol] | several | - | zupT [SFxv_3380] | -
Manganese Mn2 transport via ABC system periplasm | ATP [cytosol] + H2O [cytosol] + Manganese [periplasm] -> ADP [cytosol] + H+ [cytosol] + Manganese [cytosol] + Phosphate [cytosol] | several | 3.6.3.35 | SFxv_1549 and SFxv_1548 and SFxv_1547 and SFxv_1546 | -
Nitrite transport in via proton symport, reversible (periplasm) | H+ [periplasm] + Nitrite [periplasm] <-> H+ [cytosol] + Nitrite [cytosol] | several | - | nirC [SFxv_3697] or narK [SFxv_1399] | -
Nitrate transport in via nitrite antiport (periplasm) | Nitrite [cytosol] + Nitrate [periplasm] -> Nitrite [periplasm] + Nitrate [cytosol] | several | - | narK [SFxv_1399] | -
Nickle (Ni+2) ABC transporter (periplasm) | ATP [cytosol] + H2O [cytosol] + Nickel [cytosol] -> ADP [cytosol] + H+ [cytosol] + Nickel [periplasm] + Phosphate [cytosol] | several | 3.6.3.24 | zntA [SFxv_3803] | -
Nickel (+2) transport in via permease (no H+) | Nickel [periplasm] -> Nickel [cytosol] | several | - | corA [SFxv_4244] | -
Nickle (Ni+2) transport out via proton antiport (periplasm) | H+ [periplasm] + Nickel [cytosol] -> H+ [cytosol] + Nickel [periplasm] | several | - | fieF [SFxv_4354] or zitB [SFxv_0608] | -
Nickel transport via ABC system (uptake, periplasm) | ATP [cytosol] + H2O [cytosol] + Nickel [periplasm] -> ADP [cytosol] + H+ [cytosol] + Nickel [cytosol] + Phosphate [cytosol] | several | 3.6.3.24 | (nikA [SFxv_3810] and nikB [SFxv_3811] and nikC [SFxv_3812] and nikD [SFxv_3813] and nikE [SFxv_3814]) or mgtA [SFxv_4631] | -
Zinc (Zn+2) ABC transporter, efflux (periplasm) | ATP [cytosol] + H2O [cytosol] + Zinc [cytosol] -> ADP [cytosol] + H+ [cytosol] + Phosphate [cytosol] + Zinc [periplasm] | several | 3.6.3.5 | zntA [SFxv_3803] | -
Zinc transport in via permease (no H+) | Zinc [periplasm] -> Zinc [cytosol] | several | - | zupT [SFxv_3380] | -
Zinc (Zn+2) transport out via proton antiport (periplasm) | H+ [periplasm] + Zinc [cytosol] -> H+ [cytosol] + Zinc [periplasm] | several | - | fieF [SFxv_4354] or zitB [SFxv_0608] | -
Zinc (Zn+2) transport via ABC system (periplasm) | ATP [cytosol] + H2O [cytosol] + Zinc [periplasm] -> ADP [cytosol] + H+ [cytosol] + Phosphate [cytosol] + Zinc [cytosol] | several | 3.6.3.5 | znuA [SFxv_2091] and znuB [SFxv_2093] and znuC [SFxv_2092] | -